Agaritine (cpd01091) in ModelSEED biochemistry

formula C12H17N3O4, charge 0, mass 267.0; SMILES [NH3+][C@@H](CCC(=O)NNc1ccc(CO)cc1)C(=O)[O-]; InChIKey SRSPQXBFDCGXIZ-JTQLQIEISA-N

KEGG C01550; MetaCyc AGARITINE

Consumed in:
- Agaritine + A <=> gamma-L-Glutamyl-acceptor + 4-Hydroxymethylphenylhydrazine (rxn06423, EC 2.3.2.9)
- Agaritine + Non-Glutamylated-Glutamyl-Acceptors <=> H+ + 4-Hydroxymethylphenylhydrazine + Gamma-Glutamylated-Glutamyl-acceptors (rxn19079, EC 2.3.2.9)
- Agaritine + C16722 <=> H+ + gamma-L-Glutamyl-acceptor + 4-Hydroxymethylphenylhydrazine (rxn39408)